Organism: Dickeya chrysanthemi (Pectobacterium chrysanthemi) (Erwinia chrysanthemi)

Sub-pathway: L-arginine from L-ornithine and carbamoyl phosphate
Step 2 of 3: Argininosuccinate synthase, gene argG, UniProt P0C1A0, EC 6.3.4.5
  L-citrulline + L-aspartate + ATP = 2-(N(omega)-L-arginino)succinate + AMP + diphosphate + H(+) [RHEA:10932]
  Location: Cytoplasm

Pathway: L-arginine biosynthesis (amino-acid biosynthesis) in Dickeya chrysanthemi (Pectobacterium chrysanthemi) (Erwinia chrysanthemi).
